An enzyme

Reaction
- propanal + CoA + NAD+ = propanoyl-CoA + NADH + H+

Reactions in KEGG
- Butanal + CoA + NAD+ <=> Butanoyl-CoA + NADH + H+ (R01172)
- Propanal + NAD+ + CoA <=> Propanoyl-CoA + NADH + H+ (R09097)

Substrates
- propanal; CoA; NAD+

Products
- propanoyl-CoA; NADH; H+

Pathways
- Xylene degradation (map00622)
- Propanoate metabolism (map00640)
- Steroid degradation (map00984)
- Metabolic pathways (map01100)
- Microbial metabolism in diverse environments (map01120)

Name of this enzyme: propanal dehydrogenase (CoA-propanoylating)
EC 1.2.1.87
Class: Oxidoreductases > Acting on the aldehyde or oxo group of donors > With NAD+ or NADP+ as acceptor
Systematic name: propanal:NAD+ oxidoreductase (CoA-propanoylating)
Also called: BphJ

Comment
- The enzyme forms a bifunctional complex with EC 4.1.3.43, 4-hydroxy-2-oxohexanoate aldolase, with a tight channel connecting the two subunits [1,2,3]. Also acts, more slowly, on glycolaldehyde and butanal. In Pseudomonas species the enzyme forms a bifunctional complex with EC 4.1.3.39, 4-hydroxy-2-oxovalerate aldolase. The enzymes from the bacteria Burkholderia xenovorans and Thermus thermophilus also perform the reaction of EC 1.2.1.10, acetaldehyde dehydrogenase (acetylating). NADP+ can replace NAD+ with a much slower rate [3].

Orthologs
- propionaldehyde dehydrogenase (pduP, K13922)
- acetaldehyde/propanal dehydrogenase (bphJ, xylQ, K18366)

History
- EC 1.2.1.87 created 2013

References
- Baker P et al. Characterization of an aldolase-dehydrogenase complex that exhibits substrate channeling in the polychlorinated biphenyls degradation pathway. Biochemistry 48:6551-8 (2009) PMID:19476337
- Carere J et al. Investigating the molecular determinants for substrate channeling in BphI-BphJ, an aldolase-dehydrogenase complex from the polychlorinated biphenyls degradation  pathway. Biochemistry 50:8407-16 (2011) PMID:21838275
- Baker P et al. Protein-protein interactions and substrate channeling in orthologous and chimeric aldolase-dehydrogenase complexes. Biochemistry 51:1942-52 (2012) PMID:22316175
